iECP_1309: Inorganic Ion Transport and Metabolism
Organism: Escherichia coli 536
119 reactions and 76 genes.

1. Silver transport out via proton antiport
   Silver [cytosol] + H+ [extracellular space] => Silver [extracellular space] + H+ [cytosol]
   Genes: ECP_0603 and ECP_0604 and ECP_0605 and ECP_0606

2. Calcium (Ca+2) transport out via proton antiport (periplasm)
   Calcium [cytosol] + H+ [periplasm] => Calcium [periplasm] + H+ [cytosol]
   Genes: ECP_1265

3. Calcium / sodium antiporter (1:1)
   Calcium [cytosol] + Sodium [periplasm] <=> Calcium [periplasm] + Sodium [cytosol]
   Genes: ECP_3283

4. Aerobactin reductase
   2 Aerobactin + FADH2 => 2 Aerobactin minus Fe3 + FAD + 2 Fe2+ + 2 H+  (cytosol)

5. Aerobactin secretion (to periplasm)
   Aerobactin minus Fe3 [cytosol] + H+ [periplasm] => Aerobactin minus Fe3 [periplasm] + H+ [cytosol]

6. Iron (Fe+2) transport out via proton antiport (periplasm)
   Fe2+ [cytosol] + H+ [periplasm] => Fe2+ [periplasm] + H+ [cytosol]
   Genes: ECP_4124

7. Ferroxidase, EC 1.16.3.1
   4 Fe2+ + 4 H+ + O2 => 4 Iron (Fe3+) + 2 H2O  (periplasm)
   Genes: ECP_0130

8. Iron (III) transport via ABC system (periplasm to cytoplasm), EC 3.6.3.30
   ATP [cytosol] + Iron (Fe3+) [periplasm] + H2O [cytosol] => ADP [cytosol] + Iron (Fe3+) [cytosol] + H+ [cytosol] + Phosphate [cytosol]

9. Iron (II) transport via ABC system (periplasm)
   ATP [cytosol] + Fe2+ [periplasm] + H2O [cytosol] => ADP [cytosol] + Fe2+ [cytosol] + H+ [cytosol] + Phosphate [cytosol]
   Genes: ECP_3495

10. Iron (II) transport in via proton symport (periplasm)
   Fe2+ [periplasm] + H+ [periplasm] => Fe2+ [cytosol] + H+ [cytosol]
   Genes: ECP_2417

11. Iron (+2) transport in via permease (no H+)
   Fe2+ [periplasm] => Fe2+ [cytosol]
   Genes: ECP_3134

12. Aerobactin reductase
   2 Aerobactin + Reduced FMN => 2 Aerobactin minus Fe3 + 2 Fe2+ + FMN + 2 H+  (cytosol)

13. Aerobactin reductase
   2 Aerobactin + Reduced riboflavin => 2 Aerobactin minus Fe3 + 2 Fe2+ + 2 H+ + Riboflavin  (cytosol)

14. Aerobactin Fe-loading reaction (spontaneous)
   Aerobactin minus Fe3 + Iron (Fe3+) => Aerobactin  (extracellular space)
   Genes: none (spontaneous)

15. Chloride transport out via proton antiport (2:1) (periplasm)
   2 Chloride [periplasm] + H+ [cytosol] => 2 Chloride [cytosol] + H+ [periplasm]
   Genes: ECP_0165 or ECP_1536

16. Coprogen(Fe(III)) reductase
   2 Coprogen + FADH2 => 2 Coprogen unloaded (no Fe(III)) + FAD + 2 Fe2+ + 2 H+  (cytosol)

17. Coprogen unloaded secretion
   Coprogen unloaded (no Fe(III)) [cytosol] + H+ [periplasm] => Coprogen unloaded (no Fe(III)) [periplasm] + H+ [cytosol]

18. Coprogen unloaded secretion (extracellular)
   Coprogen unloaded (no Fe(III)) [periplasm] + H+ [periplasm] => Coprogen unloaded (no Fe(III)) [extracellular space] + H+ [cytosol]

19. Coprogen Fe-loading reaction (spontaneaous)
   Coprogen unloaded (no Fe(III)) + Iron (Fe3+) => Coprogen  (extracellular space)
   Genes: none (spontaneous)

20. Coprogen(Fe(III)) reductase
   2 Coprogen + Reduced FMN => 2 Coprogen unloaded (no Fe(III)) + 2 Fe2+ + FMN + 2 H+  (cytosol)

21. Coprogen(Fe(III)) reductase
   2 Coprogen + Reduced riboflavin => 2 Coprogen unloaded (no Fe(III)) + 2 Fe2+ + 2 H+ + Riboflavin  (cytosol)

22. Copper (Cu +1) ABC transporter (periplasm), EC 3.6.3.54
   ATP [cytosol] + Cu+ [cytosol] + H2O [cytosol] => ADP [cytosol] + Cu+ [periplasm] + H+ [cytosol] + Phosphate [cytosol]
   Genes: ECP_0549

23. Cuprous Oxidase (Cu+1), EC 1.16.3
   4 Cu+ + 4 H+ + O2 => 4 Copper + 2 H2O  (periplasm)
   Genes: ECP_0130

24. Copper transport in via permease (no H+)
   Copper [periplasm] => Copper [cytosol]
   Genes: ECP_3134

25. Copper (Cu+2) ABC transporter (periplasm), EC 3.6.3.4
   ATP [cytosol] + Copper [cytosol] + H2O [cytosol] => ADP [cytosol] + Copper [periplasm] + H+ [cytosol] + Phosphate [cytosol]
   Genes: ECP_3562

26. Cyanide sulfurtransferase (periplasmic), EC 2.8.1.1
   Hydrogen cyanide + Thiosulfate => H+ + Sulfite + Thiocyanate  (periplasm)
   Genes: ECP_1360

27. Ferroxamine transport via ABC system (periplasm)
   ATP [cytosol] + Generic ferrioxamine-Fe-III [periplasm] + H2O [cytosol] => ADP [cytosol] + Generic ferrioxamine-Fe-III [cytosol] + H+ [cytosol] + Phosphate [cytosol]
   Genes: ECP_0163 and ECP_0161 and ECP_0162

28. Ferroxamine reductase
   FADH2 + 2 Generic ferrioxamine-Fe-III => FAD + 2 Fe2+ + 2 Ferroxamine minus Fe(3) + 2 H+  (cytosol)
   Genes: ECP_4698

29. Ferroxamine (minus Fe3) secretion (to periplasm)
   Ferroxamine minus Fe(3) [cytosol] + H+ [periplasm] => Ferroxamine minus Fe(3) [periplasm] + H+ [cytosol]

30. Ferroxamine (minus Fe3) secretion (to extracellular)
   Ferroxamine minus Fe(3) [periplasm] + H+ [periplasm] => Ferroxamine minus Fe(3) [extracellular space] + H+ [cytosol]

31. Ferroxamine Fe3-loading reaction (spontaneous)
   Iron (Fe3+) + Ferroxamine minus Fe(3) => Generic ferrioxamine-Fe-III  (extracellular space)
   Genes: none (spontaneous)

32. Ferroxamine reductase
   2 Generic ferrioxamine-Fe-III + Reduced FMN => 2 Fe2+ + 2 Ferroxamine minus Fe(3) + FMN + 2 H+  (cytosol)
   Genes: ECP_4698

33. Ferroxamine reductase
   2 Generic ferrioxamine-Fe-III + Reduced riboflavin => 2 Fe2+ + 2 Ferroxamine minus Fe(3) + 2 H+ + Riboflavin  (cytosol)
   Genes: ECP_4698

34. FMNH2-dependent monooxygenase, EC 1.14.14.5
   Reduced FMN + Isethionic acid + O2 => FMN + Glycolaldehyde + H2O + H+ + Sulfite  (cytosol)
   Genes: ECP_0947

35. FMNH2-dependent monooxygenase (methanesulfonate), EC 1.14.14.34, 1.14.14.5
   Reduced FMN + Methanesulfonate + O2 => Formaldehyde + FMN + H2O + H+ + Sulfite  (cytosol)
   Genes: ECP_0947

36. FMNH2-dependent monooxygenase (ethanesulfonate)
   Ethanesulfonate + Reduced FMN + O2 => Acetaldehyde + FMN + H2O + H+ + Sulfite  (cytosol)
   Genes: ECP_0947

37. FMNH2-dependent monooxygenase (butanesulfonate), EC 1.14.14.5
   Butanesulfonate + Reduced FMN + O2 => Butanal + FMN + H2O + H+ + Sulfite  (cytosol)
   Genes: ECP_0947

38. FMNH2-dependent monooxygenase (sulfoacetate)
   Reduced FMN + O2 + Sulfoacetate => FMN + Glyoxylate + H2O + H+ + Sulfite  (cytosol)
   Genes: ECP_0947

39. Ferric 2,3-dihydroxybenzoylserine transport via ABC system (periplasm)
   ATP [cytosol] + Ferric 2,3-dihydroxybenzoylserine [periplasm] + H2O [cytosol] => ADP [cytosol] + Ferric 2,3-dihydroxybenzoylserine [cytosol] + H+ [cytosol] + Phosphate [cytosol]
   Genes: ECP_0624 and ECP_0620 and ECP_0622 and ECP_0621

40. Release of Fe(III) from ferric 2,3-dihydroxybenzoylserine
   Ferric 2,3-dihydroxybenzoylserine => 2,3-dihydroxybenzoylserine + Iron (Fe3+)  (cytosol)

41. Hydrogen sulfide oxidation
   Hydrogen sulfide + 2 O2 => 2 H+ + Sulfate  (cytosol)

42. Ferric-dicitrate transport via ABC system (periplasm)
   ATP [cytosol] + Fe(III)hydroxamate [periplasm] + H2O [cytosol] => ADP [cytosol] + Fe(III)hydroxamate [cytosol] + H+ [cytosol] + Phosphate [cytosol]
   Genes: ECP_0163 and ECP_0161 and ECP_0162

43. Fe(III)hydroxamate reductase
   FADH2 + 2 Fe(III)hydroxamate => FAD + 2 Fe2+ + 2 Fe(III)hydoxamate, unloaded + 2 H+  (cytosol)

44. Fe(III)hydroxamate unloaded secretion
   Fe(III)hydoxamate, unloaded [cytosol] + H+ [periplasm] => Fe(III)hydoxamate, unloaded [periplasm] + H+ [cytosol]

45. Fe(III)hydroxamate unloaded secretion (extracellular)
   Fe(III)hydoxamate, unloaded [periplasm] + H+ [periplasm] => Fe(III)hydoxamate, unloaded [extracellular space] + H+ [cytosol]

46. Fe(III) hydroxamate Fe-loading reaction (spontaneaous)
   Iron (Fe3+) + Fe(III)hydoxamate, unloaded => Fe(III)hydroxamate  (extracellular space)
   Genes: none (spontaneous)

47. Fe(III)hydroxamate reductase
   2 Fe(III)hydroxamate + Reduced FMN => 2 Fe2+ + 2 Fe(III)hydoxamate, unloaded + FMN + 2 H+  (cytosol)

48. Fe(III)hydroxamate reductase
   2 Fe(III)hydroxamate + Reduced riboflavin => 2 Fe2+ + 2 Fe(III)hydoxamate, unloaded + 2 H+ + Riboflavin  (cytosol)

49. Mercury (Hg+2) ABC transporter (periplasm)
   ATP [cytosol] + H2O [cytosol] + Mercury charged 2 [cytosol] => ADP [cytosol] + H+ [cytosol] + Mercury charged 2 [periplasm] + Phosphate [cytosol]
   Genes: ECP_3562

50. Mercury (Hg+2) transport out via proton antiport (periplasm)
   H+ [periplasm] + Mercury charged 2 [cytosol] => H+ [cytosol] + Mercury charged 2 [periplasm]
   Genes: ECP_4124

51. Ferrichrome transport via ABC system (periplasm), EC 3.6.3.34
   ATP [cytosol] + Ferrichrome [periplasm] + H2O [cytosol] => ADP [cytosol] + Ferrichrome [cytosol] + H+ [cytosol] + Phosphate [cytosol]
   Genes: ECP_0163 and ECP_0161 and ECP_0162

52. Ferrichrome reductase
   FADH2 + 2 Ferrichrome => FAD + 2 Fe2+ + 2 Ferrichrome minus Fe(III) + 2 H+  (cytosol)

53. Ferrichrome (minus Fe) secretion (to periplasm)
   Ferrichrome minus Fe(III) [cytosol] + H+ [periplasm] => Ferrichrome minus Fe(III) [periplasm] + H+ [cytosol]

54. Ferrichrome (minus Fe) secretion (to extracellular)
   Ferrichrome minus Fe(III) [periplasm] + H+ [periplasm] => Ferrichrome minus Fe(III) [extracellular space] + H+ [cytosol]

55. Ferrichrome Fe(III)-loading reaction (spontaneous)
   Iron (Fe3+) + Ferrichrome minus Fe(III) => Ferrichrome  (extracellular space)
   Genes: none (spontaneous)

56. Ferrichrome reductase
   2 Ferrichrome + Reduced FMN => 2 Fe2+ + 2 Ferrichrome minus Fe(III) + FMN + 2 H+  (cytosol)

57. Ferrichrome reductase
   2 Ferrichrome + Reduced riboflavin => 2 Fe2+ + 2 Ferrichrome minus Fe(III) + 2 H+ + Riboflavin  (cytosol)

58. Fe-enterobactin transport via ABC system (periplasm), EC 3.6.3.34
   ATP [cytosol] + Fe-enterobactin [periplasm] + H2O [cytosol] => ADP [cytosol] + Fe-enterobactin [cytosol] + H+ [cytosol] + Phosphate [cytosol]
   Genes: ECP_0624 and ECP_0620 and ECP_0622 and ECP_0621

59. Enterochelin Esterase (Fe containing)
   Fe-enterobactin + 3 H2O => 3 2,3-dihydroxybenzoylserine + Iron (Fe3+) + 3 H+  (cytosol)
   Genes: ECP_0616

60. Fe-enterobactin reduction (Fe(III)-unloading)
   FADH2 + 2 Fe-enterobactin => 2 Enterochelin + FAD + 2 Fe2+ + 2 H+  (cytosol)

61. Enterochelin Esterase, EC 3.1.1
   Enterochelin + 3 H2O => 3 2,3-dihydroxybenzoylserine + 3 H+  (cytosol)
   Genes: ECP_0616

62. Glycosyl transferase
   Enterochelin + UDPglucose => Enterobactin monoglycosylated + H+ + UDP  (cytosol)
   Genes: ECP_0306

63. Glycosyl transferase
   Enterobactin monoglycosylated + UDPglucose => H+ + Salmochelin-S4 + UDP  (cytosol)
   Genes: ECP_0306

64. Enterobactin hydrolase
   Enterochelin + H2O => 2-3-dihydroxybenzoylserine trimer  (cytosol)
   Genes: ECP_0616

65. Fe-enterobactin reduction (Fe(III)-unloading)
   2 Fe-enterobactin + Reduced FMN => 2 Enterochelin + 2 Fe2+ + FMN + 2 H+  (cytosol)

66. Fe-enterobactin reduction (Fe(III)-unloading)
   2 Fe-enterobactin + Reduced riboflavin => 2 Enterochelin + 2 Fe2+ + 2 H+ + Riboflavin  (cytosol)

67. Enterochelin transport (secretion periplasm)
   Enterochelin [periplasm] + H+ [periplasm] => Enterochelin [extracellular space] + H+ [cytosol]
   Genes: ECP_3127

68. Enterobactin Fe(III) binding (spontaneous)
   Enterochelin + Iron (Fe3+) => Fe-enterobactin  (extracellular space)
   Genes: none (spontaneous)

69. Magnesium (Mg+2) ABC transporter (ubtake, periplasm), EC 3.6.3.2
   ATP [cytosol] + H2O [cytosol] + Magnesium [periplasm] => ADP [cytosol] + H+ [cytosol] + Magnesium [cytosol] + Phosphate [cytosol]
   Genes: ECP_4492

70. Magnesium (Mg+2) transport in/out via proton antiport (periplasm)
   2 H+ [cytosol] + Magnesium [periplasm] <=> 2 H+ [periplasm] + Magnesium [cytosol]

71. Nitrious oxide transport (diffusion)
   Nitrous oxide [periplasm] <=> Nitrous oxide [cytosol]
   Genes: none (spontaneous)

72. Sodium proton antiporter (H:NA is 1.5) (periplasm)
   3 H+ [periplasm] + 2 Sodium [cytosol] => 3 H+ [cytosol] + 2 Sodium [periplasm]
   Genes: ECP_1229

73. Sodium proton antiporter (H:NA is 2) (periplasm)
   2 H+ [periplasm] + Sodium [cytosol] => 2 H+ [cytosol] + Sodium [periplasm]
   Genes: ECP_0020

74. Sodium transport out via proton antiport (cytoplasm to periplasm)
   H+ [periplasm] + Sodium [cytosol] => H+ [cytosol] + Sodium [periplasm]
   Genes: ECP_0856 or ECP_1265

75. Molybdate transport via ABC system (periplasm), EC 3.6.3.29
   ATP [cytosol] + H2O [cytosol] + Molybdate [periplasm] => ADP [cytosol] + H+ [cytosol] + Molybdate [cytosol] + Phosphate [cytosol]
   Genes: (ECP_0775 and ECP_0776 and ECP_0777) or (ECP_2445 and ECP_2447 and ECP_2446 and ECP_4126) or (ECP_2445 and ECP_2448 and ECP_2447 and ECP_2446)

76. Ammonia reversible transport (periplasm)
   Ammonium [periplasm] <=> Ammonium [cytosol]
   Genes: ECP_0512 (can also be spontaneous)

77. NO transport (diffusion)
   Nitric oxide [periplasm] <=> Nitric oxide [cytosol]
   Genes: none (spontaneous)

78. O2 transport via diffusion (periplasm)
   O2 [periplasm] <=> O2 [cytosol]
   Genes: none (spontaneous)

79. Phosphate reversible transport via symport (periplasm)
   H+ [periplasm] + Phosphate [periplasm] <=> H+ [cytosol] + Phosphate [cytosol]
   Genes: ECP_3072

80. Phosphate transport via ABC system (uptake, periplasm), EC 3.6.3.27
   ATP [cytosol] + H2O [cytosol] + Phosphate [periplasm] => ADP [cytosol] + H+ [cytosol] + 2 Phosphate [cytosol]
   Genes: ECP_3925 and ECP_3924 and ECP_3926 and ECP_3927

81. Magnesium (+2) transport in via diffusion
   Magnesium [periplasm] => Magnesium [cytosol]
   Genes: ECP_4010

82. Sulfate transport in via proton symport (periplasm to cytoplasm)
   H+ [periplasm] + Sulfate [periplasm] => H+ [cytosol] + Sulfate [cytosol]
   Genes: ECP_1254

83. Selenate transport via proton symport (periplasm)
   2 H+ [periplasm] + Selenate [periplasm] => 2 H+ [cytosol] + Selenate [cytosol]
   Genes: ECP_2445 and ECP_2448 and ECP_2447 and ECP_2446

84. Sulfate transport via ABC system (periplasm), EC 3.6.3.25
   ATP [cytosol] + H2O [cytosol] + Sulfate [periplasm] => ADP [cytosol] + H+ [cytosol] + Phosphate [cytosol] + Sulfate [cytosol]
   Genes: (ECP_2445 and ECP_2448 and ECP_2447 and ECP_2446) or (ECP_0775 and ECP_0776 and ECP_0777) or (ECP_2445 and ECP_2447 and ECP_2446 and ECP_4126)

85. Selenite transport via proton symport (periplasm)
   H+ [periplasm] + Selenite [periplasm] => H+ [cytosol] + Selenite [cytosol]
   Genes: ECP_2445 and ECP_2448 and ECP_2447 and ECP_2446

86. Selenate glutathione reductase
   4 Reduced glutathione + 2 H+ + Selenite => Selenodiglutathione + Oxidized glutathione + 3 H2O  (cytosol)

87. Selenate glutathione reductase II
   Selenodiglutathione + H+ + NADPH => Glutathiolselenolate + Reduced glutathione + NADP+  (cytosol)

88. Selenate glutathione reductase III
   Glutathiolselenolate + NADPH => Reduced glutathione + NADP+ + Selenide  (cytosol)

89. Arsenate reductase, EC 1.20.4.1
   Arsenate + 2 Reduced glutathione => Arsenite + Oxidized glutathione + H2O  (cytosol)
   Genes: ECP_3592 and ECP_1056

90. SO2 transport via diffusion (periplasm)
   Sulfur dioxide [periplasm] <=> Sulfur dioxide [cytosol]
   Genes: none (spontaneous)

91. Thiosulfate transport via ABC system (periplasm), EC 3.6.3.25
   ATP [cytosol] + H2O [cytosol] + Thiosulfate [periplasm] => ADP [cytosol] + H+ [cytosol] + Phosphate [cytosol] + Thiosulfate [cytosol]
   Genes: (ECP_2445 and ECP_2448 and ECP_2447 and ECP_2446) or (ECP_2445 and ECP_2447 and ECP_2446 and ECP_4126)

92. Tungstate transport via ABC system (periplasm), EC 3.6.3.55
   ATP [cytosol] + H2O [cytosol] + Tungstate [periplasm] => ADP [cytosol] + H+ [cytosol] + Phosphate [cytosol] + Tungstate [cytosol]
   Genes: ECP_0775 and ECP_0776 and ECP_0777

93. Salmochelin S4 Fe III binding spontaneous
   Iron (Fe3+) + Salmochelin-S4 => Salmochelin-S4-Fe-III  (extracellular space)
   Genes: none (spontaneous)

94. Salmochelin S4 Fe III transport via ABC system periplasm
   ATP [cytosol] + H2O [cytosol] + Salmochelin-S4-Fe-III [periplasm] => ADP [cytosol] + H+ [cytosol] + Phosphate [cytosol] + Salmochelin-S4-Fe-III [cytosol]
   Genes: ECP_0624 and ECP_0620 and ECP_0622 and ECP_0621

95. Salmochelin s2 Fe III sequestration
   Iron (Fe3+) + Salmochelin-S2 => Salmochelin-S2-Fe-III  (extracellular space)
   Genes: none (spontaneous)

96. Salmochelin s2 Fe III import
   H+ [periplasm] + Salmochelin-S2-Fe-III [extracellular space] => H+ [cytosol] + Salmochelin-S2-Fe-III [periplasm]
   Genes: ECP_0302

97. Salmochelin s2 Fe III transport via ABC system periplasm
   ATP [cytosol] + H2O [cytosol] + Salmochelin-S2-Fe-III [periplasm] => ADP [cytosol] + H+ [cytosol] + Phosphate [cytosol] + Salmochelin-S2-Fe-III [cytosol]
   Genes: ECP_0624 and ECP_0620 and ECP_0622 and ECP_0621

98. Cadmium (Cd+2) ABC transporter (periplasm), EC 3.6.3.46, 3.6.3.3
   ATP [cytosol] + Cadmium [cytosol] + H2O [cytosol] => ADP [cytosol] + Cadmium [periplasm] + H+ [cytosol] + Phosphate [cytosol]
   Genes: ECP_3562

99. Cadmium (+2) transport in via permease (no H+)
   Cadmium [periplasm] => Cadmium [cytosol]
   Genes: ECP_3134

100. Cadmium (Cd+2) transport out via proton antiport (periplasm)
   Cadmium [cytosol] + H+ [periplasm] => Cadmium [periplasm] + H+ [cytosol]
   Genes: ECP_4124 or ECP_0763

101. Cobalt (Co+2) ABC transporter (periplasm)
   ATP [cytosol] + Co2+ [cytosol] + H2O [cytosol] => ADP [cytosol] + Co2+ [periplasm] + H+ [cytosol] + Phosphate [cytosol]
   Genes: ECP_3562

102. Cobalt transport in via permease (no H+)
   Co2+ [periplasm] => Co2+ [cytosol]
   Genes: ECP_3134 or ECP_4010

103. Cobalt (Co+2) transport out via proton antiport (periplasm)
   Co2+ [cytosol] + H+ [periplasm] => Co2+ [periplasm] + H+ [cytosol]
   Genes: ECP_0763 or ECP_4124

104. Potassium ABC transporter (periplasm), EC 3.6.3.10, 3.6.3.12
   ATP [cytosol] + H2O [cytosol] + Potassium [periplasm] => ADP [cytosol] + H+ [cytosol] + Potassium [cytosol] + Phosphate [cytosol]
   Genes: ECP_0717 and ECP_0716 and ECP_0715

105. Potassium transport out via proton antiport (periplasm)
   H+ [periplasm] + Potassium [cytosol] => H+ [cytosol] + Potassium [periplasm]
   Genes: ECP_1265 or ECP_0856 or kefB or ECP_0047

106. Potassium transport in via proton symport (periplasm)
   H+ [periplasm] + Potassium [periplasm] => H+ [cytosol] + Potassium [cytosol]
   Genes: (ECP_1349 and ECP_3377 and ECP_4062) or ECP_1298 or ECP_3946

107. Manganese (Mn+2) transport out via proton antiport (periplasm)
   H+ [periplasm] + Manganese [cytosol] => H+ [cytosol] + Manganese [periplasm]
   Genes: ECP_4124 or ECP_0763

108. Manganese transport in via permease (no H+)
   Manganese [periplasm] => Manganese [cytosol]
   Genes: ECP_3134

109. Manganese Mn2 transport via ABC system periplasm, EC 3.6.3.35
   ATP [cytosol] + H2O [cytosol] + Manganese [periplasm] => ADP [cytosol] + H+ [cytosol] + Manganese [cytosol] + Phosphate [cytosol]
   Genes: ECP_1192 and ECP_1191 and ECP_1190 and ECP_1400

110. Nickle (Ni+2) ABC transporter (periplasm), EC 3.6.3.24
   ATP [cytosol] + H2O [cytosol] + Nickel [cytosol] => ADP [cytosol] + H+ [cytosol] + Nickel [periplasm] + Phosphate [cytosol]
   Genes: ECP_3562

111. Nickel (+2) transport in via permease (no H+)
   Nickel [periplasm] => Nickel [cytosol]
   Genes: ECP_4010

112. Nickle (Ni+2) transport out via proton antiport (periplasm)
   H+ [periplasm] + Nickel [cytosol] => H+ [cytosol] + Nickel [periplasm]
   Genes: ECP_4124 or ECP_0763

113. Nickel transport via ABC system (uptake, periplasm), EC 3.6.3.24
   ATP [cytosol] + H2O [cytosol] + Nickel [periplasm] => ADP [cytosol] + H+ [cytosol] + Nickel [cytosol] + Phosphate [cytosol]
   Genes: (ECP_3571 and ECP_3572 and ECP_3573 and ECP_3574 and ECP_3575) or ECP_4492

114. Nitrite transport in via proton symport, reversible (periplasm)
   H+ [periplasm] + Nitrite [periplasm] <=> H+ [cytosol] + Nitrite [cytosol]
   Genes: ECP_3458 or ECP_1273

115. Nitrate transport in via nitrite antiport (periplasm)
   Nitrite [cytosol] + Nitrate [periplasm] => Nitrite [periplasm] + Nitrate [cytosol]
   Genes: ECP_1273

116. Zinc (Zn+2) ABC transporter, efflux (periplasm), EC 3.6.3.5
   ATP [cytosol] + H2O [cytosol] + Zinc [cytosol] => ADP [cytosol] + H+ [cytosol] + Phosphate [cytosol] + Zinc [periplasm]
   Genes: ECP_3562

117. Zinc transport in via permease (no H+)
   Zinc [periplasm] => Zinc [cytosol]
   Genes: ECP_3134

118. Zinc (Zn+2) transport out via proton antiport (periplasm)
   H+ [periplasm] + Zinc [cytosol] => H+ [cytosol] + Zinc [periplasm]
   Genes: ECP_4124 or ECP_0763

119. Zinc (Zn+2) transport via ABC system (periplasm), EC 3.6.3.5
   ATP [cytosol] + H2O [cytosol] + Zinc [periplasm] => ADP [cytosol] + H+ [cytosol] + Phosphate [cytosol] + Zinc [cytosol]
   Genes: ECP_1801 and ECP_1803 and ECP_1802

Genes: ECP_0603, ECP_0604, ECP_0605, ECP_0606, ECP_3592, ECP_1056, ECP_3562, ECP_4124, ECP_0763, ECP_3134, ECP_1265, ECP_3283, ECP_4010, ECP_0165, ECP_1536, ECP_0130, ECP_0549, ECP_1360, ECP_0616, ECP_4698, ECP_0163, ECP_0161, ECP_0162, ECP_0947, ECP_3495, ECP_2417, ECP_0624, ECP_0620, ECP_0622, ECP_0621, ECP_0717, ECP_0716, ECP_0715, ECP_1349, ECP_3377, ECP_4062, ECP_1298, ECP_3946, ECP_0856, kefB, ECP_0047, ECP_3127, ECP_4492, ECP_1229, ECP_0020, ECP_0775, ECP_0776, ECP_0777, ECP_2445, ECP_2447, ECP_2446, ECP_4126, ECP_2448, ECP_0512, ECP_3571, ECP_3572, ECP_3573, ECP_3574, ECP_3575, ECP_3458, ECP_1273, ECP_3072, ECP_3925, ECP_3924, ECP_3926, ECP_3927, ECP_1254, ECP_0306, ECP_1801, ECP_1803, ECP_1802, ECP_0302, ECP_1192, ECP_1191, ECP_1190, ECP_1400